ginsenoside Rg2
Rattus norvegicus, Comparative Toxicogenomics Database, MeSH C026474

Ginsenoside Rg2 results in increased expression of mRNA:
- Abcc2 (PMID 23835644)

Interactions in context:
- 2-(4-morpholinyl)-8-phenyl-4H-1-benzopyran-4-one inhibits the reaction [ginsenoside Rg2 inhibits the reaction [APP protein modified form results in decreased phosphorylation of AKT1 protein]] (PMID 28756148)
- ginsenoside Rg2 inhibits the reaction [APP protein modified form results in decreased phosphorylation of AKT1 protein] (PMID 28756148)
- 2-(4-morpholinyl)-8-phenyl-4H-1-benzopyran-4-one inhibits the reaction [ginsenoside Rg2 inhibits the reaction [APP protein modified form results in increased activity of CASP3 protein]] (PMID 28756148)
- ginsenoside Rg2 inhibits the reaction [APP protein modified form results in decreased expression of BCL2 protein] (PMID 28756148)
- ginsenoside Rg2 inhibits the reaction [APP protein modified form results in increased activity of and results in increased cleavage of CASP3 protein] (PMID 28756148)
- ginsenoside Rg2 inhibits the reaction [APP protein modified form results in increased expression of BAX protein] (PMID 28756148)

Effects on cell and tissue processes:
- ginsenoside Rg2 inhibits the reaction [APP protein modified form results in increased apoptotic process], in PC12 Cells (PMID 28756148)
- 2-(4-morpholinyl)-8-phenyl-4H-1-benzopyran-4-one inhibits the reaction [ginsenoside Rg2 inhibits the reaction [APP protein modified form results in decreased cell population proliferation]], in PC12 Cells (PMID 28756148)
- ginsenoside Rg2 inhibits the reaction [APP protein modified form results in decreased cell population proliferation], in PC12 Cells (PMID 28756148)
- ginsenoside Rg2 results in increased cell population proliferation, in PC12 Cells (PMID 28756148)
- 2-(4-morpholinyl)-8-phenyl-4H-1-benzopyran-4-one inhibits the reaction [ginsenoside Rg2 inhibits the reaction [APP protein modified form affects cellular calcium ion homeostasis]], in PC12 Cells (PMID 28756148)
- ginsenoside Rg2 inhibits the reaction [APP protein modified form affects cellular calcium ion homeostasis], in PC12 Cells (PMID 28756148)
- 2-(4-morpholinyl)-8-phenyl-4H-1-benzopyran-4-one inhibits the reaction [ginsenoside Rg2 inhibits the reaction [APP protein modified form results in increased reactive oxygen species biosynthetic process]], in PC12 Cells (PMID 28756148)
- ginsenoside Rg2 inhibits the reaction [APP protein modified form results in increased reactive oxygen species biosynthetic process], in PC12 Cells (PMID 28756148)
